Protein: TBC1D1 (TBC1 domain family member 1)
Species: Homo sapiens
Database: PhosphoSitePlus regulatory sites
Protein type: DEUBIQUITINASE; GAP; GAP, Rab; Ubiquitin-specific protease
UniProt: Q86TI0

Modified sites with a known effect (2):
- S237 phosphorylation: RPMRKSFsQPGLRSL | function: molecular association, regulation | process: transcription, inhibited | protein binding: 14-3-3 sigma (induced) | note: destabilizes PPARG | PMID 17995453; 35061665
- T596 phosphorylation: AFRRRANtLSHFPIE | function: molecular association, regulation | protein binding: 14-3-3 sigma (induced) | PMID 17995453
